A KEGG ortholog group

Functional classification:
* KEGG Orthology (KO) > Brite Hierarchies > Protein families: signaling and cellular processes > Transporters
* KEGG Orthology (KO) > Brite Hierarchies > Protein families: signaling and cellular processes > Secretion system
* Transporters > Other transporters > Pores ion channels
* Secretion system > Type V secretion system > Autotransporter-1 (AT-1) family

The ortholog described above: serine protease autotransporter
KEGG ortholog K12684
Symbol: esp, sigA, sepA
EC: 3.4.21.-

Cross-references:
* TC: 1.B.12.4

References:
* Henderson IR et al. Type V protein secretion pathway: the autotransporter story. Microbiol Mol Biol Rev 68:692-744 (2004) doi:10.1128/MMBR.68.4.692-744.2004
* Henderson IR et al. Characterization of pic, a secreted protease of Shigella flexneri and enteroaggregative Escherichia coli. Infect Immun 67:5587-96 (1999) doi:10.1128/IAI.67.11.5587-5596.1999
